Carbohydrate Metabolism in an organism that the file does not name
Subsystem of Published model iMP429_fixed, a genome-scale metabolic model of an organism that the file does not name. It holds 1 reaction and 1 gene.
The model file names no subsystems; reactions are grouped by the subsystem or pathway that their identifiers have in BiGG, VMH, KEGG or MetaCyc, so a group may be only a fragment of its pathway.

1. acetolactate decarboxylase (ACLDC), EC 4.1.1.5
   (S)-2-Acetolactate + proton -> (R)-Acetoin + CO2  (cytosol)
   Genes: stu0924